A mathematical model (Mus musculus)

Compartments: compartment (size 1) NCIT:C94498

Species
- x_Cancer: initial 0.0005; CL:0001063
- y_Immune_System: initial 0.01; NCIT:C132890

Reactions
1. Tumor_Growth: (nothing) => x_Cancer
   rate = compartment * Function_for_Tumor_Growth(a, x_Cancer)
   NCIT:C36294
2. Tumor_Killing: x_Cancer => (nothing)
   modifier: y_Immune_System (raises the rate)
   rate = compartment * Function_for_Tumor_Killing(b, x_Cancer, y_Immune_System)
   GO:0002418
3. Tumor_Competition: x_Cancer => (nothing)
   rate = compartment * Function_for_Tumor_Competition(c, x_Cancer)
   GO:0035212
4. Immune_Growth: (nothing) => y_Immune_System
   rate = compartment * Function_for_Immune_Growth(d, y_Immune_System)
   NCIT:C18081
5. Immune_Loss_Tumor: y_Immune_System => (nothing)
   modifier: x_Cancer (raises the rate)
   rate = compartment * Function_for_Immune_Loss_Tumor(e, x_Cancer, y_Immune_System)
   GO:0008219
6. Immune_Growth_Control: y_Immune_System => (nothing)
   rate = compartment * Function_for_Immune_Growth_Control(f, y_Immune_System)
   GO:0050672

Rules and equations
- d = 1 / 32
- e = 275 / 3200
- f = 1 / 32
- a = 1 / 16
- b = 1 / 8
- c = 1 / 32

Functions
- Function_for_Immune_Growth(d, y) = d * y
- Function_for_Tumor_Growth(a, x) = a * x
- Function_for_Tumor_Killing(b, x, y) = b * x * y
- Function_for_Immune_Loss_Tumor(e, x, y) = e * x * y
- Function_for_Tumor_Competition(c, x) = c * x^2
- Function_for_Immune_Growth_Control(f, y) = f * y^2

This is Chrobak2011 - A mathematical model of induced cancer-adaptive immune system competition (BioModels BIOMD0000000815).

Organism: Mus musculus
Publication: doi:10.1142/S0218339011004111
Annotated as: GO:0002418, GO:0035212, NCIT:C36294

This is a mathematical model describing competition between an artificially induced tumor and the adaptive immune system based on the use of an autonomous system of ordinary differential equations.